yvqH
Bacillus subtilis 168, DBTBS 4.1

Genes
Genes Synonyms Direction Genome position Function COG ID
yvqH
- 3396872..3397549 COG1842

Operon evidence: Genome analysis
Reference: Hamon MA, et al. (2004)

Promoters

Binding factor Regulation Location Absolute position Binding seq.(cis-element) Experimental evidence
AbrB Negative ND ND ND Hamon MA, et al. (2004): AR RT-PCR

Terminator

Terminator sequence Absolute position Position from stop codon Free energy [kcal/mol] Downstream of
GCGGCAAATGAATAAGCGGAACGGGGAAGGATTTGCGGTCAAGTCCTTCCCTTCCGCACGTATCAATTCGCAAGCTTTTCCTTTATAATA
>>>>>>>>>>>>>>>>>>>>>>>>>>>>>>>>>>>    <<<<<<<<<<<<<<<<<<<<<<<<<<<<<<<<<<<<
3396812..3396886
-14..60
-39.7
yvqH
